Pathway: 7-cyano-7-deazaguanine biosynthesis
Organism: Sulfurihydrogenibium sp. (strain YO3AOP1)

Class: Purine metabolism

Member: 7-cyano-7-deazaguanine synthase, gene queC (SYO3AOP1_1355), UniProt B2V5L9, EC 6.3.4.20
  7-carboxy-7-carbaguanine + NH4(+) + 2 ATP => 7-cyano-7-carbaguanine + 2 AMP + 2 diphosphate + 2 H(+) [RHEA:27982]
  7-carboxy-7-carbaguanine + ATP + H(+) => 7-carboxyadenylyl-7-carbaguanine + diphosphate [RHEA:85175]
  7-carboxyadenylyl-7-carbaguanine + NH4(+) => 7-amido-7-carbaguanine + AMP + 2 H(+) [RHEA:85179]
  7-amido-7-carbaguanine + ATP => 7-iminomethyladenylyl-7-carbaguanine + diphosphate [RHEA:85183]
  7-iminomethyladenylyl-7-carbaguanine => 7-cyano-7-carbaguanine + AMP + H(+) [RHEA:85187]
  Cofactors: Zn(2+)
  Function: Catalyzes the ATP-dependent conversion of 7-carboxy-7-deazaguanine (CDG) to 7-cyano-7-deazaguanine (preQ(0)).
  Evidence for the pathway: by sequence model
